clocinnamox
organism not stated, Comparative Toxicogenomics Database, MeSH C076806

Interactions in context:
- clocinnamox binds to and results in decreased activity of OPRM1 protein (PMID 11413242)
